Text mining of the figure suggests these Homo sapiens genes: STAT6, IRF4, ARG1, PRX, SOD1, MPO

Caption: M2 macrophage polarization. Step 1: Activation of STAT-6/PPAR-γ by IL-4: IL-4 stimulates PPARγ activation through STAT-6, which inhibits PKC-α and diminishes NOX-mediated ROS generation via the RAF/MEK/ERK pathway. Furthermore, the activation of STAT-6 and IRF-4 produces H2O2, which is essential for starting the transcription of M2-specific genes. IL-4 increases Arg-1 activity, shifting metabolism from nitric oxide (via iNOS) to ornithine, supporting tissue repair, via STAT-6/PPAR-γ [63,64]. Step 2: Nrf-2 Activation and Oxidative Stress Defense Enhancement: Nrf-2 regulates expression of SOD-1 and Trx systems by binding to antioxidant response elements (AREs), enhancing defense against oxidative stress and promoting M2 gene transcription [63,64]. SOD-1 assists in the activation of STAT-6 and IRF-4 by producing H2O2, which is essential for starting the transcription of M2-specific genes. Additionally, the overexpression of SOD-1 leads to a decrease in iNOS gene expression and a reduction in NO synthesis, while simultaneously promoting arginase I expression and increasing urea production These alterations affect collagen synthesis and play a role in the development of fibrosis [65,66]. The Trx system actively inhibits ROS production, whereas the Prx system specifically inhibits NO production. This targeted inhibition is crucial for reducing oxidative stress and supporting cellular repair mechanisms, thereby promoting M2 macrophage polarization [67,68]. Step 3: NOX-2 Downregulation and Lysosomal Enhancement: IL-4 directly downregulates NOX-2 and enhances expression of cathepsins S and L, improving phagosome protein degradation efficiency [62]. Step 4: Activation of PI3K/PKBPathway by PGE-2: PGE-2 activates the PI3K/PKB pathway, further suppressing NOX-2 activation and aiding M2 polarization [69]. (M2: M2 type macrophage; STAT-6: signal transducer and activator of transcription 6; PPAR-γ: peroxisome proliferator-activated receptor gamma; IL-4: interleukin 4; PKC-α: protein kinase C alpha; NOX: NADPH oxidase; ROS: reactive oxygen species: RAF: RAF kinase; MEK: mitogen-activated protein kinase; ERK: extracellular signal-regulated kinase; IRF-4: interferon regulatory factor 4; H2O2: hydrogen peroxide; Arg-1: arginase 1; iNOS: inducible nitric oxide synthase; Nrf-2: nuclear factor erythroid 2-related factor 2; SOD-1: superoxide dismutase 1; Trx: thioredoxin; AREs: antioxidant response elements; Prx: peroxiredoxin; NOX-2: NADPH oxidase 2; PI3K: phosphoinositide 3-kinase; PKB: protein kinase B; PGE-2: prostaglandin E2)
Paper: Exploring Immune Redox Modulation in Bacterial Infections: Insights into Thioredoxin-Mediated Interactions and Implications for Understanding Host–Pathogen Dynamics. Omer M. A. Dagah, et al. Antioxidants (Basel). 2024 May;13(5). PMC11117976, F5
Pathway figure: M2 macrophage polarization
